monodansylcadaverine
Aquarana catesbeiana, Comparative Toxicogenomics Database, MeSH C008542

Interactions in context:
- monodansylcadaverine inhibits the reaction [Triiodothyronine metabolite results in increased expression of THRA mRNA] (PMID 15590988)
